Drug group: Omeprazole
KEGG drug group DG00020

Class
* Gastrointestinal agent
* DG01975  Agents for peptic ulcer
* DG01646  Proton pump inhibitor (PPI)
* Metabolizing enzyme substrate
* DG01639  CYP2C19 substrate
* DG01633  CYP3A/CYP3A4 substrate
* DG02913  CYP3A4 substrate

Members
* D00455  Omeprazole (JP19/USP/INN)  <JP/US>
* D01207  Omeprazole sodium (USAN)
* D05261  Omeprazole sodium injection (JAN)  <JP>
* D05259  Omeprazole magnesium (USP)  <US>

Comment
* ATC code: A02BC01
